Organism: Saccharomyces cerevisiae
Source: UbiBrowser, known E3 ligase substrates

Substrates (8):
- CDC48 (AAA family ATPase CDC48): PMID 22199232
- DER1 (derlin): PMID 22199232
- HMG1 (hydroxymethylglutaryl-CoA reductase (NADPH) HMG1): PMID 22199232
- HMG2 (hydroxymethylglutaryl-CoA reductase (NADPH) HMG2): PMID 22199232
- HRD1 (E3 ubiquitin-protein ligase HRD1): PMID 22199232
- PDR5 (ATP-binding cassette multidrug transporter PDR5): PMID 22199232
- PRC1 (carboxypeptidase C PRC1): PMID 22199232
- SEC61 (translocon subunit SEC61): PMID 22199232

E3 family: RING
E3 ubiquitin ligase: HRD1 (E3 ubiquitin-protein ligase HRD1)
